MNXR201511: reaction in the MetaNetX namespace

Reaction: S-adenosyl-L-homocysteine (MNXM1102167) + 1-hexadecanoyl-2-(4Z,7Z,10Z,13Z,16Z,19Z-docosahexaenoyl)-sn-glycero-3-phospho-N,N-dimethylethanolamine (MNXM1376845) + H(+) (MNXM1) = S-adenosyl-L-methionine (MNXM1363767) + 1-hexadecanoyl-2-(4Z,7Z,10Z,13Z,16Z,19Z-docosahexaenoyl)-sn-glycero-3-phospho-N-methylethanolamine (MNXM1376844)
Mass and charge balanced.

The same reaction in each source database:
- Rhea 70767: 1-hexadecanoyl-2-(4Z,7Z,10Z,13Z,16Z,19Z-docosahexaenoyl)-sn-glycero-3-phospho-N-methylethanolamine + S-adenosyl-L-methionine = 1-hexadecanoyl-2-(4Z,7Z,10Z,13Z,16Z,19Z-docosahexaenoyl)-sn-glycero-3-phospho-N,N-dimethylethanolamine + S-adenosyl-L-homocysteine + H(+)
